Tumor necrosis factor (TNF) alpha
Organism: Homo sapiens
Source: NetPath pathway

Members (339):
1. ACTL6A, AIMP2, AKAP8, AKT1, AKT2, ALPL, APAF1, ARHGDIA, ARHGEF1, ARHGEF2, ATF2, BAG4, BAX, BCL2, BCL2L1, BCL3, BCL7A, BID, BIRC2, BIRC3, BTRC, CASP10, CASP2, CASP3, CASP7, CASP8, CASP9, CAV1, CCNT1, CDC34, CDC37, CDC42, CDK5, CDK9, CFL1, CFLAR, CHUK, COPB2, COPS3, COPS5, CRADD, CREB1, CREBBP, CRYAB, CSNK1A1, CSNK2A1, CUL1, CYBA, CYBB, DAB2IP
2. DCAF7, DDX21, DDX3X, DIABLO, DOK1, DPF2, EED, EGFR, EIF2S1, EIF4EBP1, EIF6, ELP1, EP300, ERBB2, ERBB3, EZR, FADD, FAF1, FANCD2, FBL, FBXW11, FBXW7, FKBP5, FLNA, FOS, FOXO1, FOXO3, FOXO4, G3BP2, GAB1, GLB1, GLG1, GLO1, GLUL, GRB2, GSK3B, GTF2I, HDAC1, HDAC2, HDAC6, HIPK1, HMGB1, HSP90AA1, HSP90AB1, HSPA1A, HSPA4, HSPA5, HSPA8, HSPB1, IKBKB
3. IKBKE, IKBKG, ILK, IQGAP2, IRAK1BP1, IRF1, IRS1, IRS2, IRS4, ITCH, ITGB2, JAK1, JUN, JUNB, KCNQ1, KHDRBS1, KPNA2, KPNA3, KPNA6, KTN1, LRPPRC, MADD, MAP2K1, MAP2K2, MAP2K3, MAP2K4, MAP2K5, MAP2K6, MAP2K7, MAP3K1, MAP3K11, MAP3K14, MAP3K2, MAP3K3, MAP3K5, MAP3K7, MAP3K8, MAP4K2, MAPK1, MAPK10, MAPK14, MAPK3, MAPK8, MAPK9, MAPKAPK2, MARK2, MCC, MCM5, MCM7, MMP14
4. MOAP1, MSN, MTIF2, MTOR, MUC1, MYL2, MYL9, MYLK, NCF1, NFKB1, NFKB2, NFKBIA, NFKBIB, NFKBIE, NFKBIZ, NKIRAS1, NKIRAS2, NLRP4, NOS3, NOX1, NOXO1, NR3C1, NSMAF, NUMBL, NUPR1, OTUD7B, PAK1, PAPOLA, PARP1, PDCD2, PDCD6IP, PDK1, PEG3, PFDN2, PIAS1, PIAS3, PIK3R1, PIK3R2, PML, POLR1A, POLR1B, POLR1C, POLR1D, POLR1E, POLR2H, POLR2L, PPM1B, PPP1CA, PPP1R12A, PPP1R13L
5. PPP2CA, PPP2R1B, PPP4C, PPP6C, PRC1, PRKAB1, PRKCA, PRKCB, PRKCD, PRKCE, PRKCQ, PRKCZ, PSMB5, PSMC1, PSMC2, PSMC3, PSMD1, PSMD12, PSMD13, PSMD2, PSMD3, PSMD6, PSMD7, PTK2, PTPN11, PTPN6, PYGL, RAC1, RAF1, RASA3, RASAL2, RASSF1, RB1, RBCK1, RDX, REL, RELA, RELB, RFFL, RFK, RGS7, RHOA, RIPK1, RIPK3, RNF11, RNF25, RNF31, ROCK1, ROCK2, ROMO1
6. RPL30, RPL4, RPL6, RPL8, RPS11, RPS13, RPS6KA5, RPS6KB1, RPS6KB2, RUVBL2, RXRA, SEC16A, SENP1, SKP1, SMAD2, SMAD3, SMARCA4, SMARCB1, SMARCC1, SMARCC2, SMARCE1, SMPD3, SND1, SOS1, SOS2, SPAG9, SPHK1, SPHK2, SRC, STAT1, STAT3, STAT5A, STMN1, SUMO1, SYK, TAB1, TAB2, TAB3, TANK, TAX1BP1, TBK1, TBKBP1, TGIF1, TIFA, TNF, TNFAIP3, TNFRSF11A, TNFRSF1A, TNFRSF1B, TNFRSF8
7. TNIP1, TNIP2, TP53, TRADD, TRAF1, TRAF2, TRAF3, TRAF4, TRAF5, TRAF6, TRAF7, TRAIP, TRAP1, TRAPPC9, TRIB3, TRIM28, TRIM32, TRPC4AP, TSC1, TSC2, TXLNA, TXN, TXNIP, TYK2, UBE2D2, UBE2D3, UBE2I, USP11, USP2, VAV1, VAV2, VAV3, XIAP, YWHAE, YWHAG, YWHAH, YWHAQ, YWHAZ, ZBTB17